Chang2010_Reduced_Kidney_FBA (BioModels MODEL1011080004): Eicosanoid Metabolism
Organism: Homo sapiens
4 reactions and 3 genes.

- arachidonic acid + H+ + Nicotinamide adenine dinucleotide phosphate - reduced + 2 O2 => H2O + Nicotinamide adenine dinucleotide phosphate + Prostaglandin H2 in the cytoplasm. ProstaglandinG/Hsynthase, encoded by PTGS2.
- Prostaglandin H2 <=> Prostaglandin D2 in the cytoplasm. Prostaglandin-H2D-isomerase[Precursor] (EC 5.3.99.2), encoded by PTGDS.
- arachidonic acid + H+ + Nicotinamide adenine dinucleotide phosphate - reduced + 2 O2 => H2O + Nicotinamide adenine dinucleotide phosphate + Prostaglandin H2 in the endoplasmic_reticulum. ProstaglandinG/Hsynthase, encoded by PTGS2.
- Prostaglandin H2 => Prostaglandin I2 in the endoplasmic_reticulum. ProstaglandinI2synthase (EC 5.3.99.4), encoded by PTGIS.